Curated chemical-gene interactions, Comparative Toxicogenomics Database
Organism: Mus musculus

The compound results in decreased expression of protein:
- Anln, Cldn11, Cplx1, Dnaja2, Fhl1, Gng7, Hprt1, Lcp1, Ncdn, Ncstn, Nefl, Nme2, Pde1a, Plbd2, Plp1, Prkce, Psma7, Rab11a, Ran, Rdx, Rnf14, Rplp2, Slc1a3, Slc1a6, Slc25a4, Slc7a14, Snap25, Tppp, Tsc22d1, Tuba4a, Tubb2b, Uba1y, Vamp2, Ywhab, Ywhah, Ywhaz (PMID 31136779)

The compound results in increased expression of protein:
- Acaa2, Acadm, Adcy9, Adrm1, Ankmy2, Arpc5l, Cab39l, Clic6, Cnot10, Cops7a, Coq3, Eef1b2, Eprs1, Fxyd6, Lmbrd2, Mt2, Mtss2, Plpp3, Rab5a, Rps24, Serpina3k, Slc12a2, Slc25a1, Slc25a11, Slc4a2, Sorcs2, Spast, Tpp1, Ttr, Vars1 (PMID 31136779)

The compound results in decreased activity of protein:
- Cat, Sod2 (PMID 21345335)

Interactions in context:
- naringin inhibits the reaction [the compound results in decreased activity of CAT protein] (PMID 21345335)
- naringin inhibits the reaction [the compound results in decreased activity of SOD2 protein] (PMID 21345335)

Effects on cell and tissue processes:
- the compound inhibits the reaction [Deferoxamine results in increased cell differentiation], in Embryonic Structures, Cell Line, Tumor (PMID 9202179)
- [ferric oxide results in decreased multicellular organismal iron ion homeostasis] which results in increased abundance of the compound, in Serum (PMID 28077287)
- [ferric oxide results in decreased multicellular organismal iron ion homeostasis] which results in increased abundance of the compound, in Urine (PMID 28077287)
- [ferric oxide results in decreased multicellular organismal iron ion homeostasis] which results in increased abundance of the compound, in Feces (PMID 28077287)
- [ferric oxide results in decreased multicellular organismal iron ion homeostasis] which results in increased abundance of the compound, in Seminal Vesicles (PMID 28077287)
- [ferric oxide results in decreased multicellular organismal iron ion homeostasis] which results in increased abundance of the compound, in Prostate (PMID 28077287)

Compound: Ferric Compounds (MeSH D005290)
